# ModE2 regulon

Organism: Roseovarius sp. 217
Source: RegPrecise 3
Regulator type: Transcription factor
Regulation mode: repressor (activator)
Size: 3 genes in 1 operons
Method: comparative genomics reconstruction; positions are relative to the first gene's start codon

Regulated operons:
- ROS217_12636-modB-ROS217_12646. Sites: GATGTATCTGAGTGAACATAAC at -88 (score 5.5); GATATGTTTCAGTGAACATATC at -41 (score 5.6). Genes: ROS217_12636: Molybdenum ABC transporter, periplasmic molybdenum-binding protein ModA (TC 3.A.1.8.1); modB (ROS217_12641): Molybdate ABC transporter, permease protein; ROS217_12646: Molybdenum transport ATP-binding protein ModC (TC 3.A.1.8.1).

Biological process: Molybdenum homeostasis
Effector: Molybdate
Regulator family: ModE
Regulator locus tag: ROS217_12631
Regulog: ModE2 - Rhodobacterales
